Pathway: 1,6-anhydro-N-acetylmuramate degradation
Organism: Synechococcus sp. (strain CC9311)

Class: Amino-sugar metabolism

Member: Anhydro-N-acetylmuramic acid kinase, gene anmK (sync_2516), UniProt Q0I762, EC 2.7.1.170
  1,6-anhydro-N-acetyl-beta-muramate + ATP + H2O = N-acetyl-D-muramate 6-phosphate + ADP + H(+) [RHEA:24952]
  Function: Catalyzes the specific phosphorylation of 1,6-anhydro-N-acetylmuramic acid (anhMurNAc) with the simultaneous cleavage of the 1,6-anhydro ring, generating MurNAc-6-P. Is required for the utilization of anhMurNAc either imported from the medium or derived from its own cell wall murein, and thus plays a role in cell wall recycling.
  Evidence for the pathway: by sequence model
